PRL signalling
Organism: Homo sapiens
Source: CellChatDB v2

Ligand -> receptor pairs (+ joins subunits):
1. PRL -> PRLR (secreted signaling; KEGG: hsa04060; PMID 23192981)

Ligand-side genes: PRL (Prolactin)
Receptor genes: PRLR (Prolactin receptor)